Organism: Shewanella baltica (strain OS195)

Regulator: Arginine repressor, gene argR (Sbal195_3810), UniProt A9L341
  Location: Cytoplasm
  Function: Regulates arginine biosynthesis genes.

Sub-pathway: L-arginine from L-ornithine and carbamoyl phosphate
Step 2 of 3: Argininosuccinate synthase, gene argG (Sbal195_4210), UniProt A9KTY7, EC 6.3.4.5
  L-citrulline + L-aspartate + ATP = 2-(N(omega)-L-arginino)succinate + AMP + diphosphate + H(+) [RHEA:10932]
  Location: Cytoplasm
  Evidence for the pathway: by sequence model
Step 3 of 3: Argininosuccinate lyase, gene argH (Sbal195_4209), UniProt A9KTY6, EC 4.3.2.1
  2-(N(omega)-L-arginino)succinate = fumarate + L-arginine [RHEA:24020]
  Location: Cytoplasm
  Evidence for the pathway: by sequence model

Sub-pathway: N(2)-acetyl-L-ornithine from L-glutamate
Step 2 of 4: Acetylglutamate kinase, gene argB (Sbal195_4212), UniProt A9KTY9, EC 2.7.2.8
  N-acetyl-L-glutamate + ATP = N-acetyl-L-glutamyl 5-phosphate + ADP [RHEA:14629]
  Location: Cytoplasm
  Function: Catalyzes the ATP-dependent phosphorylation of N-acetyl-L-glutamate.
  Evidence for the pathway: by sequence model
Step 3 of 4: N-acetyl-gamma-glutamyl-phosphate reductase, gene argC (Sbal195_4213), UniProt A9KTZ0, EC 1.2.1.38
  N-acetyl-L-glutamate 5-semialdehyde + phosphate + NADP(+) = N-acetyl-L-glutamyl 5-phosphate + NADPH + H(+) [RHEA:21588]
  Location: Cytoplasm
  Function: Catalyzes the NADPH-dependent reduction of N-acetyl-5-glutamyl phosphate to yield N-acetyl-L-glutamate 5-semialdehyde.
  Evidence for the pathway: by sequence model

Pathway: L-arginine biosynthesis (amino-acid biosynthesis) in Shewanella baltica (strain OS195).
